HudA (hudA, PA0254)

Organism: Pseudomonas aeruginosa PAO1
Location: Cytoplasmic
General function: oxidation-reduction process, ubiquinone biosynthetic process
Specific function: FMN binding, oxidoreductase activity, carboxy-lyase activity

Gene Ontology:
Component: plasma membrane
Function: FMN binding; oxidoreductase activity; carboxy-lyase activity
Process: oxidation-reduction process; ubiquinone biosynthetic process